Paspalicine + Oxygen + NADPH + H+ <=> Paspalinine + NADP+ + H2O
KEGG reaction R10362

## Equation
Paspalicine + Oxygen + NADPH + H+ <=> Paspalinine + NADP+ + H2O

## Compounds
  H2O (C00001, H2O)
  NADPH (C00005, C21H30N7O17P3)
  NADP+ (C00006, C21H29N7O17P3)
  Oxygen (C00007, O2)
  H+ (C00080, H)
  Paspalicine (C20553, C27H31NO3)
  Paspalinine (C20554, C27H31NO4)

## Substrate-product pairs
  NADPH / NADP+ (RC00001)
  Paspalicine / Paspalinine (RC03138)

## Pathways
  Indole diterpene alkaloid biosynthesis (map00403)
  Biosynthesis of secondary metabolites (map01110)

## Enzymes
  (EC 1.14.13.-)

## Orthologs
  cytochrome P450 monooxygenase (PAXQ, ATMQ, K18389)

## Comment
  multifunctional cytochrome P450 monooxygenase, AtmQ
